# Etaconazole
KEGG compound C11293
Also called: CGA 64251

Properties:
  Formula: C14H15Cl2N3O2
  Exact mass: 327.0541
  Mol weight: 328.1938

Classification:
  Pesticides > Obsolete pesticides > Fungicides > Conazole fungicides

Cross-references:
  CAS: 60207-93-4
  PubChem: 13468
  ChEBI: 4874
  NIKKAJI: J18.154D
